Organism: Homo sapiens
Source: HGNC, mainclass

Members (12):
SLCO1A2, SLCO1B1, SLCO1B3, SLCO1B7, SLCO1C1, SLCO2A1, SLCO2B1, SLCO3A1, SLCO4A1, SLCO4C1, SLCO5A1, SLCO6A1

Category: Solute carrier organic anion transporter family